SB 203580
Mytilus galloprovincialis, Comparative Toxicogenomics Database, MeSH C093642

Interactions in context:
- SB 203580 inhibits the reaction [cupric chloride results in increased expression of HSP70 protein] (PMID 16339863)
